4-Imidazolone-5-propanoate + H2O <=> 4-Oxoglutaramate + Formate + Ammonia
KEGG reaction R04283

Equation:
4-Imidazolone-5-propanoate + H2O <=> 4-Oxoglutaramate + Formate + Ammonia

Compounds:
  H2O (C00001, H2O)
  Ammonia (C00014, NH3)
  Formate (C00058, CH2O2)
  4-Imidazolone-5-propanoate (C03680, C6H8N2O3)
  4-Oxoglutaramate (C05572, C5H7NO4)

Substrate-product pairs:
  Formate / 4-Imidazolone-5-propanoate (RC01793)
  4-Imidazolone-5-propanoate / 4-Oxoglutaramate (RC01931)

Pathways:
  Histidine metabolism (map00340)

Comment:
  multi-step reaction
  non-enzymatic
  incomplete reaction
